quillate + UDP-alpha-D-glucose = quillaic acid 28-beta-D-glucoside + UDP
Rhea reaction RHEA:66488

Left side:
- quillate: CHEBI:167136; formula C30H45O5, charge -1; SMILES CC1(C)CC[C@]2(C(=O)[O-])[C@H](O)C[C@]3(C)C(=CC[C@@H]4[C@@]5(C)CC[C@H](O)[C@@](C)(C=O)[C@@H]5CC[C@]43C)[C@@H]2C1
- UDP-alpha-D-glucose [UDP-α-D-glucose(2−)]: CHEBI:58885; formula C15H22N2O17P2, charge -2; SMILES O=c1ccn([C@@H]2O[C@H](COP(=O)([O-])OP(=O)([O-])O[C@H]3O[C@H](CO)[C@@H](O)[C@H](O)[C@H]3O)[C@@H](O)[C@H]2O)c(=O)[nH]1
Right side:
- quillaic acid 28-beta-D-glucoside [quillaic acid 28-β-D-glucoside]: CHEBI:167137; formula C36H56O10, charge 0; SMILES CC1(C)CC[C@]2(C(=O)O[C@@H]3O[C@H](CO)[C@@H](O)[C@H](O)[C@H]3O)[C@H](O)C[C@]3(C)C(=CC[C@@H]4[C@@]5(C)CC[C@H](O)[C@@](C)(C=O)[C@@H]5CC[C@]43C)[C@@H]2C1
- UDP [UDP(3−)]: CHEBI:58223; formula C9H11N2O12P2, charge -3; SMILES O=c1ccn([C@@H]2O[C@H](COP(=O)([O-])OP(=O)([O-])[O-])[C@@H](O)[C@H]2O)c(=O)[nH]1
Reaction SMILES (left to right): [H][C@]12CC=C3[C@]4([H])CC(C)(C)CC[C@]4(C(=O)[O-])[C@H](O)C[C@@]3(C)[C@]1(C)CC[C@]1([H])[C@]2(C)CC[C@H](O)[C@@]1(C)C=O.O=C1C=CN([C@@H]2O[C@H](COP(=O)([O-])OP(=O)([O-])O[C@H]3O[C@H](CO)[C@@H](O)[C@H](O)[C@H]3O)[C@@H](O)[C@H]2O)C(=O)N1>>[H][C@]12CC=C3[C@]4([H])CC(C)(C)CC[C@]4(C(=O)O[C@@H]4O[C@H](CO)[C@@H](O)[C@H](O)[C@H]4O)[C@H](O)C[C@@]3(C)[C@]1(C)CC[C@]1([H])[C@]2(C)CC[C@H](O)[C@@]1(C)C=O.O=C1C=CN([C@@H]2O[C@H](COP(=O)([O-])OP(=O)([O-])[O-])[C@@H](O)[C@H]2O)C(=O)N1
Status: approved, chemically balanced.

Literature: PMID:17172290
